Sodium Chloride (part 3 of 12)
Homo sapiens, Comparative Toxicogenomics Database, MeSH D012965

- [Sodium Chloride co-treated with pyrogallol 1,3-dimethyl ether] results in decreased expression of CSTA protein (PMID 38598786)
- [Sodium Chloride co-treated with Furaldehyde] results in increased expression of and affects the localization of CSTB protein (PMID 38598786)
- [Sodium Chloride co-treated with pyrogallol 1,3-dimethyl ether] results in decreased expression of and affects the localization of CSTB protein (PMID 38598786)
- [Sodium Chloride co-treated with pyrogallol 1,3-dimethyl ether] results in decreased expression of CSTB protein (PMID 38598786)
- [Sodium Chloride co-treated with Furaldehyde] results in decreased expression of and affects the localization of CTNNA2 protein (PMID 38598786)
- [Sodium Chloride co-treated with Furaldehyde] results in increased expression of CTNNA2 protein (PMID 38598786)
- [Sodium Chloride co-treated with pyrogallol 1,3-dimethyl ether] results in decreased expression of CTNNA2 protein (PMID 38598786)
- [Sodium Chloride co-treated with pyrogallol 1,3-dimethyl ether] results in increased expression of and affects the localization of CTNNA2 protein (PMID 38598786)
- [Sodium Chloride co-treated with Furaldehyde] results in decreased expression of and affects the localization of CTNNB1 protein (PMID 38598786)
- [Sodium Chloride co-treated with pyrogallol 1,3-dimethyl ether] results in decreased expression of CTNNB1 protein (PMID 38598786)
- [Sodium Chloride co-treated with pyrogallol 1,3-dimethyl ether] results in increased expression of and affects the localization of CTNNB1 protein (PMID 38598786)
- [Sodium Chloride co-treated with Furaldehyde] results in decreased expression of and affects the localization of CTNND1 protein (PMID 38598786)
- [Sodium Chloride co-treated with Furaldehyde] results in decreased expression of CTNND1 protein (PMID 38598786)
- [Sodium Chloride co-treated with Furaldehyde] results in increased expression of and affects the localization of CTSB protein (PMID 38598786)
- [Sodium Chloride co-treated with Furaldehyde] results in increased expression of CTSB protein (PMID 38598786)
- [Sodium Chloride co-treated with pyrogallol 1,3-dimethyl ether] results in decreased expression of CTSB protein (PMID 38598786)
- [Sodium Chloride co-treated with Furaldehyde] results in decreased expression of and affects the localization of CTTN protein (PMID 38598786)
- [Sodium Chloride co-treated with Furaldehyde] results in increased expression of CTTN protein (PMID 38598786)
- [Sodium Chloride co-treated with pyrogallol 1,3-dimethyl ether] results in decreased expression of CTTN protein (PMID 38598786)
- [Sodium Chloride co-treated with pyrogallol 1,3-dimethyl ether] results in decreased expression of and affects the localization of CYB5R1 protein (PMID 38598786)
- [Sodium Chloride co-treated with pyrogallol 1,3-dimethyl ether] results in increased expression of CYB5R1 protein (PMID 38598786)
- [Sodium Chloride co-treated with Furaldehyde] results in increased expression of and affects the localization of CYB5R3 protein (PMID 38598786)
- [Sodium Chloride co-treated with Furaldehyde] results in increased expression of and affects the localization of CYC1 protein (PMID 38598786)
- [Sodium Chloride co-treated with Furaldehyde] results in decreased expression of CYFIP1 protein (PMID 38598786)
- [Sodium Chloride co-treated with Furaldehyde] results in decreased expression of and affects the localization of DAAM1 protein (PMID 38598786)
- [Sodium Chloride co-treated with pyrogallol 1,3-dimethyl ether] results in increased expression of and affects the localization of DAAM1 protein (PMID 38598786)
- [Sodium Chloride co-treated with Furaldehyde] results in increased expression of and affects the localization of DARS1 protein (PMID 38598786)
- [Sodium Chloride co-treated with pyrogallol 1,3-dimethyl ether] results in decreased expression of and affects the localization of DARS1 protein (PMID 38598786)
- [Sodium Chloride co-treated with Furaldehyde] results in decreased expression of and affects the localization of DAZAP1 protein (PMID 38598786)
- [Sodium Chloride co-treated with pyrogallol 1,3-dimethyl ether] results in increased expression of and affects the localization of DAZAP1 protein (PMID 38598786)
- [Sodium Chloride co-treated with Furaldehyde] results in decreased expression of DCTN1 protein (PMID 38598786)
- [Sodium Chloride co-treated with Furaldehyde] results in increased expression of and affects the localization of DCTN1 protein (PMID 38598786)
- [Sodium Chloride co-treated with pyrogallol 1,3-dimethyl ether] results in increased expression of and affects the localization of DCTN1 protein (PMID 38598786)
- [Sodium Chloride co-treated with pyrogallol 1,3-dimethyl ether] results in decreased expression of DCTN2 protein (PMID 38598786)
- [Sodium Chloride co-treated with Furaldehyde] results in decreased expression of and affects the localization of DDI2 protein (PMID 38598786)
- [Sodium Chloride co-treated with pyrogallol 1,3-dimethyl ether] results in increased expression of and affects the localization of DDI2 protein (PMID 38598786)
- [Sodium Chloride co-treated with Furaldehyde] results in increased expression of and affects the localization of DDX19A protein (PMID 38598786)
- [Sodium Chloride co-treated with pyrogallol 1,3-dimethyl ether] results in decreased expression of and affects the localization of DDX19A protein (PMID 38598786)
- [Sodium Chloride co-treated with Furaldehyde] results in increased expression of and affects the localization of DDX21 protein (PMID 38598786)
- [Sodium Chloride co-treated with pyrogallol 1,3-dimethyl ether] results in decreased expression of and affects the localization of DDX21 protein (PMID 38598786)
- [Sodium Chloride co-treated with Furaldehyde] results in decreased expression of and affects the localization of DDX3X protein (PMID 38598786)
- [Sodium Chloride co-treated with Furaldehyde] results in decreased expression of and affects the localization of DDX6 protein (PMID 38598786)
- [Sodium Chloride co-treated with pyrogallol 1,3-dimethyl ether] results in increased expression of and affects the localization of DDX6 protein (PMID 38598786)
- [Sodium Chloride co-treated with pyrogallol 1,3-dimethyl ether] results in decreased expression of and affects the localization of DDX60 protein (PMID 38598786)
- [Sodium Chloride co-treated with pyrogallol 1,3-dimethyl ether] results in decreased expression of DDX60 protein (PMID 38598786)
- [Sodium Chloride co-treated with Furaldehyde] results in increased expression of and affects the localization of DECR1 protein (PMID 38598786)
- [Sodium Chloride co-treated with Furaldehyde] results in decreased expression of and affects the localization of DGKA protein (PMID 38598786)
- [Sodium Chloride co-treated with Furaldehyde] results in decreased expression of DGKA protein (PMID 38598786)
- [Sodium Chloride co-treated with pyrogallol 1,3-dimethyl ether] results in increased expression of and affects the localization of DGKA protein (PMID 38598786)
- [Sodium Chloride co-treated with pyrogallol 1,3-dimethyl ether] results in increased expression of and affects the localization of DHX9 protein (PMID 38598786)
- [Sodium Chloride co-treated with Furaldehyde] results in decreased expression of and affects the localization of DIABLO protein (PMID 38598786)
- [Sodium Chloride co-treated with pyrogallol 1,3-dimethyl ether] results in increased expression of and affects the localization of DIABLO protein (PMID 38598786)
- [Sodium Chloride co-treated with pyrogallol 1,3-dimethyl ether] results in increased expression of DLAT protein (PMID 38598786)
- [Sodium Chloride co-treated with Furaldehyde] results in decreased expression of DLD protein (PMID 38598786)
- [Sodium Chloride co-treated with Furaldehyde] results in increased expression of and affects the localization of DLD protein (PMID 38598786)
- [Sodium Chloride co-treated with pyrogallol 1,3-dimethyl ether] results in increased expression of DLD protein (PMID 38598786)
- [Sodium Chloride co-treated with Furaldehyde] results in decreased expression of and affects the localization of DLG1 protein (PMID 38598786)
- [Sodium Chloride co-treated with pyrogallol 1,3-dimethyl ether] results in increased expression of and affects the localization of DLG1 protein (PMID 38598786)
- [Sodium Chloride co-treated with Furaldehyde] results in increased expression of and affects the localization of DLST protein (PMID 38598786)
- [Sodium Chloride co-treated with Furaldehyde] results in increased expression of DMKN protein (PMID 38598786)
- [Sodium Chloride co-treated with pyrogallol 1,3-dimethyl ether] results in decreased expression of DMKN protein (PMID 38598786)
- [Sodium Chloride co-treated with Furaldehyde] results in increased expression of and affects the localization of DNAJA1 protein (PMID 38598786)
- [Sodium Chloride co-treated with pyrogallol 1,3-dimethyl ether] results in decreased expression of and affects the localization of DNAJA1 protein (PMID 38598786)
- [Sodium Chloride co-treated with Furaldehyde] results in increased expression of and affects the localization of DNAJB1 protein (PMID 38598786)
- [Sodium Chloride co-treated with pyrogallol 1,3-dimethyl ether] results in decreased expression of and affects the localization of DNAJB1 protein (PMID 38598786)
- [Sodium Chloride co-treated with pyrogallol 1,3-dimethyl ether] results in increased expression of and affects the localization of DNAJB2 protein (PMID 38598786)
- [Sodium Chloride co-treated with Furaldehyde] results in decreased expression of and affects the localization of DNAJC5 protein (PMID 38598786)
- [Sodium Chloride co-treated with Furaldehyde] results in increased expression of DNAJC5 protein (PMID 38598786)
- [Sodium Chloride co-treated with pyrogallol 1,3-dimethyl ether] results in increased expression of and affects the localization of DNAJC5 protein (PMID 38598786)
- [Sodium Chloride co-treated with Furaldehyde] results in decreased expression of DNAJC7 protein (PMID 38598786)
- [Sodium Chloride co-treated with Furaldehyde] results in increased expression of and affects the localization of DNAJC7 protein (PMID 38598786)
- [Sodium Chloride co-treated with pyrogallol 1,3-dimethyl ether] results in decreased expression of and affects the localization of DNAJC7 protein (PMID 38598786)
- [Sodium Chloride co-treated with Furaldehyde] results in decreased expression of DNM2 protein (PMID 38598786)
- [Sodium Chloride co-treated with pyrogallol 1,3-dimethyl ether] results in decreased expression of and affects the localization of DNM2 protein (PMID 38598786)
- [Sodium Chloride co-treated with Furaldehyde] results in increased expression of and affects the localization of DPP3 protein (PMID 38598786)
- [Sodium Chloride co-treated with Furaldehyde] results in increased expression of DPP3 protein (PMID 38598786)
- [Sodium Chloride co-treated with pyrogallol 1,3-dimethyl ether] results in decreased expression of and affects the localization of DPP3 protein (PMID 38598786)
- [Sodium Chloride co-treated with pyrogallol 1,3-dimethyl ether] results in decreased expression of DPP3 protein (PMID 38598786)
- [Sodium Chloride co-treated with Furaldehyde] results in decreased expression of and affects the localization of DPYSL2 protein (PMID 38598786)
- [Sodium Chloride co-treated with pyrogallol 1,3-dimethyl ether] results in increased expression of and affects the localization of DPYSL2 protein (PMID 38598786)
- [Sodium Chloride co-treated with Furaldehyde] results in decreased expression of and affects the localization of DSC2 protein (PMID 38598786)
- [Sodium Chloride co-treated with Furaldehyde] results in increased expression of DSC2 protein (PMID 38598786)
- [Sodium Chloride co-treated with pyrogallol 1,3-dimethyl ether] results in decreased expression of and affects the localization of DSC2 protein (PMID 38598786)
- [Sodium Chloride co-treated with pyrogallol 1,3-dimethyl ether] results in decreased expression of DSC2 protein (PMID 38598786)
- [Sodium Chloride co-treated with Furaldehyde] results in increased expression of DSC3 protein (PMID 38598786)
- [Sodium Chloride co-treated with Furaldehyde] results in increased expression of DSG1 protein (PMID 38598786)
- [Sodium Chloride co-treated with pyrogallol 1,3-dimethyl ether] results in decreased expression of and affects the localization of DSG1 protein (PMID 38598786)
- [Sodium Chloride co-treated with pyrogallol 1,3-dimethyl ether] results in decreased expression of DSG1 protein (PMID 38598786)
- [Sodium Chloride co-treated with Furaldehyde] results in decreased expression of and affects the localization of DSG2 protein (PMID 38598786)
- [Sodium Chloride co-treated with Furaldehyde] results in increased expression of DSG2 protein (PMID 38598786)
- [Sodium Chloride co-treated with pyrogallol 1,3-dimethyl ether] results in decreased expression of DSG2 protein (PMID 38598786)
- [Sodium Chloride co-treated with pyrogallol 1,3-dimethyl ether] results in increased expression of and affects the localization of DSG2 protein (PMID 38598786)
- [Sodium Chloride co-treated with Furaldehyde] results in decreased expression of and affects the localization of DSG3 protein (PMID 38598786)
- [Sodium Chloride co-treated with Furaldehyde] results in increased expression of DSG3 protein (PMID 38598786)
- [Sodium Chloride co-treated with pyrogallol 1,3-dimethyl ether] results in decreased expression of and affects the localization of DSG3 protein (PMID 38598786)
- [Sodium Chloride co-treated with pyrogallol 1,3-dimethyl ether] results in decreased expression of DSG3 protein (PMID 38598786)
- [Sodium Chloride co-treated with Furaldehyde] results in decreased expression of DSP protein (PMID 38598786)
- [Sodium Chloride co-treated with Furaldehyde] results in increased expression of and affects the localization of DSP protein (PMID 38598786)
- [Sodium Chloride co-treated with pyrogallol 1,3-dimethyl ether] results in decreased expression of and affects the localization of DSP protein (PMID 38598786)
- [Sodium Chloride co-treated with pyrogallol 1,3-dimethyl ether] results in increased expression of DSP protein (PMID 38598786)
- [Sodium Chloride co-treated with Furaldehyde] results in decreased expression of and affects the localization of DST protein (PMID 38598786)
- [Sodium Chloride co-treated with Furaldehyde] results in decreased expression of DSTN protein (PMID 38598786)
- [Sodium Chloride co-treated with Furaldehyde] results in increased expression of and affects the localization of DSTN protein (PMID 38598786)
- [Sodium Chloride co-treated with pyrogallol 1,3-dimethyl ether] results in decreased expression of and affects the localization of DSTN protein (PMID 38598786)
- [Sodium Chloride co-treated with pyrogallol 1,3-dimethyl ether] results in increased expression of DSTN protein (PMID 38598786)
- [Sodium Chloride co-treated with Furaldehyde] results in decreased expression of and affects the localization of DUOX1 protein (PMID 38598786)
- [Sodium Chloride co-treated with pyrogallol 1,3-dimethyl ether] results in decreased expression of DUOX1 protein (PMID 38598786)
- [Sodium Chloride co-treated with Furaldehyde] results in decreased expression of DYNC1H1 protein (PMID 38598786)
- [Sodium Chloride co-treated with Furaldehyde] results in increased expression of and affects the localization of DYNC1H1 protein (PMID 38598786)
- [Sodium Chloride co-treated with pyrogallol 1,3-dimethyl ether] results in decreased expression of and affects the localization of DYNC1H1 protein (PMID 38598786)
- [Sodium Chloride co-treated with Furaldehyde] results in increased expression of and affects the localization of DYNC1I2 protein (PMID 38598786)
- [Sodium Chloride co-treated with Furaldehyde] results in decreased expression of DYNC1LI2 protein (PMID 38598786)
- [Sodium Chloride co-treated with Furaldehyde] results in increased expression of and affects the localization of DYNC1LI2 protein (PMID 38598786)
- [Sodium Chloride co-treated with pyrogallol 1,3-dimethyl ether] results in decreased expression of and affects the localization of DYNC1LI2 protein (PMID 38598786)
- [Sodium Chloride co-treated with pyrogallol 1,3-dimethyl ether] results in decreased expression of and affects the localization of DYNLL1 protein (PMID 38598786)
- [Sodium Chloride co-treated with Furaldehyde] results in increased expression of and affects the localization of ECH1 protein (PMID 38598786)
- [Sodium Chloride co-treated with pyrogallol 1,3-dimethyl ether] results in increased expression of ECH1 protein (PMID 38598786)
- [Sodium Chloride co-treated with Furaldehyde] results in decreased expression of ECHS1 protein (PMID 38598786)
- [Sodium Chloride co-treated with Furaldehyde] results in decreased expression of and affects the localization of ECM1 protein (PMID 38598786)
- [Sodium Chloride co-treated with pyrogallol 1,3-dimethyl ether] results in increased expression of and affects the localization of ECM1 protein (PMID 38598786)
- [Sodium Chloride co-treated with Furaldehyde] results in increased expression of and affects the localization of ECPAS protein (PMID 38598786)
- [Sodium Chloride co-treated with pyrogallol 1,3-dimethyl ether] results in decreased expression of and affects the localization of ECPAS protein (PMID 38598786)
- [Sodium Chloride co-treated with pyrogallol 1,3-dimethyl ether] results in increased expression of ECPAS protein (PMID 38598786)
- [Sodium Chloride co-treated with Furaldehyde] results in decreased expression of and affects the localization of EDF1 protein (PMID 38598786)
- [Sodium Chloride co-treated with pyrogallol 1,3-dimethyl ether] results in increased expression of and affects the localization of EDF1 protein (PMID 38598786)
- [Sodium Chloride co-treated with Furaldehyde] results in decreased expression of and affects the localization of EEA1 protein (PMID 38598786)
- [Sodium Chloride co-treated with Furaldehyde] results in increased expression of and affects the localization of EEF1A1 protein (PMID 38598786)
- [Sodium Chloride co-treated with pyrogallol 1,3-dimethyl ether] results in decreased expression of and affects the localization of EEF1A1 protein (PMID 38598786)
- [Sodium Chloride co-treated with Furaldehyde] results in increased expression of and affects the localization of EEF1B2 protein (PMID 38598786)
- [Sodium Chloride co-treated with pyrogallol 1,3-dimethyl ether] results in decreased expression of and affects the localization of EEF1B2 protein (PMID 38598786)
- [Sodium Chloride co-treated with Furaldehyde] results in increased expression of and affects the localization of EEF1D protein (PMID 38598786)
- [Sodium Chloride co-treated with Furaldehyde] results in increased expression of EEF1D protein (PMID 38598786)
- [Sodium Chloride co-treated with pyrogallol 1,3-dimethyl ether] results in decreased expression of EEF1D protein (PMID 38598786)
- [Sodium Chloride co-treated with Furaldehyde] results in increased expression of and affects the localization of EEF1G protein (PMID 38598786)
- [Sodium Chloride co-treated with pyrogallol 1,3-dimethyl ether] results in decreased expression of and affects the localization of EEF1G protein (PMID 38598786)
- [Sodium Chloride co-treated with Furaldehyde] results in decreased expression of EEF2 protein (PMID 38598786)
- [Sodium Chloride co-treated with Furaldehyde] results in increased expression of and affects the localization of EEF2 protein (PMID 38598786)
- [Sodium Chloride co-treated with pyrogallol 1,3-dimethyl ether] results in decreased expression of and affects the localization of EEF2 protein (PMID 38598786)
- [Sodium Chloride co-treated with Furaldehyde] results in decreased expression of and affects the localization of EFHD2 protein (PMID 38598786)
- [Sodium Chloride co-treated with Furaldehyde] results in decreased expression of and affects the localization of EFL1 protein (PMID 38598786)
- [Sodium Chloride co-treated with pyrogallol 1,3-dimethyl ether] results in decreased expression of and affects the localization of EFL1 protein (PMID 38598786)
- [Sodium Chloride co-treated with Furaldehyde] results in decreased expression of EHD3 protein (PMID 38598786)
- [Sodium Chloride co-treated with Furaldehyde] results in decreased expression of EHD4 protein (PMID 38598786)
- [Sodium Chloride co-treated with pyrogallol 1,3-dimethyl ether] results in increased expression of EHD4 protein (PMID 38598786)
- [Sodium Chloride co-treated with Furaldehyde] results in increased expression of EIF1AX protein (PMID 38598786)
- [Sodium Chloride co-treated with pyrogallol 1,3-dimethyl ether] results in decreased expression of EIF1AX protein (PMID 38598786)
- [Sodium Chloride co-treated with Furaldehyde] results in increased expression of and affects the localization of EIF2AK2 protein (PMID 38598786)
- [Sodium Chloride co-treated with pyrogallol 1,3-dimethyl ether] results in decreased expression of and affects the localization of EIF2AK2 protein (PMID 38598786)
- [Sodium Chloride co-treated with Furaldehyde] results in increased expression of and affects the localization of EIF2S1 protein (PMID 38598786)
- [Sodium Chloride co-treated with Furaldehyde] results in increased expression of EIF2S1 protein (PMID 38598786)
- [Sodium Chloride co-treated with pyrogallol 1,3-dimethyl ether] results in decreased expression of and affects the localization of EIF2S1 protein (PMID 38598786)
- [Sodium Chloride co-treated with Furaldehyde] results in increased expression of and affects the localization of EIF2S2 protein (PMID 38598786)
- [Sodium Chloride co-treated with pyrogallol 1,3-dimethyl ether] results in decreased expression of and affects the localization of EIF2S2 protein (PMID 38598786)
- [Sodium Chloride co-treated with Furaldehyde] results in increased expression of and affects the localization of EIF2S3 protein (PMID 38598786)
- [Sodium Chloride co-treated with Furaldehyde] results in decreased expression of EIF3A protein (PMID 38598786)
- [Sodium Chloride co-treated with Furaldehyde] results in increased expression of and affects the localization of EIF3A protein (PMID 38598786)
- [Sodium Chloride co-treated with pyrogallol 1,3-dimethyl ether] results in decreased expression of and affects the localization of EIF3A protein (PMID 38598786)
- [Sodium Chloride co-treated with Furaldehyde] results in decreased expression of EIF3CL protein (PMID 38598786)
- [Sodium Chloride co-treated with Furaldehyde] results in increased expression of and affects the localization of EIF3CL protein (PMID 38598786)
- [Sodium Chloride co-treated with pyrogallol 1,3-dimethyl ether] results in decreased expression of and affects the localization of EIF3CL protein (PMID 38598786)
- [Sodium Chloride co-treated with Furaldehyde] results in increased expression of and affects the localization of EIF3D protein (PMID 38598786)
- [Sodium Chloride co-treated with pyrogallol 1,3-dimethyl ether] results in decreased expression of and affects the localization of EIF3D protein (PMID 38598786)
- [Sodium Chloride co-treated with pyrogallol 1,3-dimethyl ether] results in decreased expression of EIF3D protein (PMID 38598786)
- [Sodium Chloride co-treated with Furaldehyde] results in decreased expression of EIF3E protein (PMID 38598786)
- [Sodium Chloride co-treated with Furaldehyde] results in increased expression of and affects the localization of EIF3E protein (PMID 38598786)
- [Sodium Chloride co-treated with pyrogallol 1,3-dimethyl ether] results in decreased expression of and affects the localization of EIF3E protein (PMID 38598786)
- [Sodium Chloride co-treated with Furaldehyde] results in increased expression of and affects the localization of EIF3F protein (PMID 38598786)
- [Sodium Chloride co-treated with Furaldehyde] results in increased expression of and affects the localization of EIF3G protein (PMID 38598786)
- [Sodium Chloride co-treated with pyrogallol 1,3-dimethyl ether] results in decreased expression of EIF3G protein (PMID 38598786)
- [Sodium Chloride co-treated with Furaldehyde] results in increased expression of and affects the localization of EIF3I protein (PMID 38598786)
- [Sodium Chloride co-treated with pyrogallol 1,3-dimethyl ether] results in increased expression of and affects the localization of EIF3L protein (PMID 38598786)
- [Sodium Chloride co-treated with Furaldehyde] results in increased expression of and affects the localization of EIF4A3 protein (PMID 38598786)
- [Sodium Chloride co-treated with pyrogallol 1,3-dimethyl ether] results in decreased expression of and affects the localization of EIF4A3 protein (PMID 38598786)
- [Sodium Chloride co-treated with Furaldehyde] results in decreased expression of and affects the localization of EIF4B protein (PMID 38598786)
- [Sodium Chloride co-treated with pyrogallol 1,3-dimethyl ether] results in increased expression of and affects the localization of EIF4B protein (PMID 38598786)
- [Sodium Chloride co-treated with pyrogallol 1,3-dimethyl ether] results in increased expression of and affects the localization of EIF4E protein (PMID 38598786)
- [Sodium Chloride co-treated with Furaldehyde] results in decreased expression of EIF4G1 protein (PMID 38598786)
- [Sodium Chloride co-treated with Furaldehyde] results in increased expression of and affects the localization of EIF4G1 protein (PMID 38598786)
- [Sodium Chloride co-treated with pyrogallol 1,3-dimethyl ether] results in decreased expression of and affects the localization of EIF4G1 protein (PMID 38598786)
- [Sodium Chloride co-treated with pyrogallol 1,3-dimethyl ether] results in increased expression of EIF4G1 protein (PMID 38598786)
- [Sodium Chloride co-treated with Furaldehyde] results in decreased expression of EIF4G2 protein (PMID 38598786)
- [Sodium Chloride co-treated with Furaldehyde] results in decreased expression of and affects the localization of EIF4H protein (PMID 38598786)
- [Sodium Chloride co-treated with Furaldehyde] results in increased expression of EIF4H protein (PMID 38598786)
- [Sodium Chloride co-treated with pyrogallol 1,3-dimethyl ether] results in decreased expression of EIF4H protein (PMID 38598786)
- [Sodium Chloride co-treated with pyrogallol 1,3-dimethyl ether] results in increased expression of and affects the localization of EIF4H protein (PMID 38598786)
- [Sodium Chloride co-treated with Furaldehyde] results in increased expression of and affects the localization of EIF5 protein (PMID 38598786)
- [Sodium Chloride co-treated with pyrogallol 1,3-dimethyl ether] results in decreased expression of and affects the localization of EIF5 protein (PMID 38598786)
- [Sodium Chloride co-treated with pyrogallol 1,3-dimethyl ether] results in decreased expression of EIF5 protein (PMID 38598786)
- [Sodium Chloride co-treated with Furaldehyde] results in increased expression of and affects the localization of EIF5A protein (PMID 38598786)
- [Sodium Chloride co-treated with pyrogallol 1,3-dimethyl ether] results in decreased expression of and affects the localization of EIF5A protein (PMID 38598786)
- [Sodium Chloride co-treated with pyrogallol 1,3-dimethyl ether] results in decreased expression of EIF5A protein (PMID 38598786)
- [Sodium Chloride co-treated with Furaldehyde] results in increased expression of and affects the localization of EIF5B protein (PMID 38598786)
- [Sodium Chloride co-treated with pyrogallol 1,3-dimethyl ether] results in decreased expression of and affects the localization of EIF5B protein (PMID 38598786)
- [Sodium Chloride co-treated with Furaldehyde] results in increased expression of and affects the localization of EIF6 protein (PMID 38598786)
- [Sodium Chloride co-treated with pyrogallol 1,3-dimethyl ether] results in decreased expression of and affects the localization of EIF6 protein (PMID 38598786)
- [Sodium Chloride co-treated with Furaldehyde] results in decreased expression of ELAVL1 protein (PMID 38598786)
- [Sodium Chloride co-treated with pyrogallol 1,3-dimethyl ether] results in decreased expression of ELOB protein (PMID 38598786)
- [Sodium Chloride co-treated with Furaldehyde] results in decreased expression of and affects the localization of EMD protein (PMID 38598786)
- [Sodium Chloride co-treated with pyrogallol 1,3-dimethyl ether] results in increased expression of and affects the localization of EMD protein (PMID 38598786)
- [Sodium Chloride co-treated with Furaldehyde] results in increased expression of and affects the localization of EML2 protein (PMID 38598786)
- [Sodium Chloride co-treated with pyrogallol 1,3-dimethyl ether] results in decreased expression of and affects the localization of EML2 protein (PMID 38598786)
- [Sodium Chloride co-treated with Furaldehyde] results in increased expression of and affects the localization of ENO1 protein (PMID 38598786)
- [Sodium Chloride co-treated with pyrogallol 1,3-dimethyl ether] results in decreased expression of and affects the localization of ENO1 protein (PMID 38598786)
- [Sodium Chloride co-treated with Furaldehyde] results in decreased expression of and affects the localization of EPHA2 protein (PMID 38598786)
- [Sodium Chloride co-treated with pyrogallol 1,3-dimethyl ether] results in increased expression of and affects the localization of EPHA2 protein (PMID 38598786)
- [Sodium Chloride co-treated with Furaldehyde] results in decreased expression of EPPK1 protein (PMID 38598786)
- [Sodium Chloride co-treated with Furaldehyde] results in increased expression of and affects the localization of EPPK1 protein (PMID 38598786)
- [Sodium Chloride co-treated with pyrogallol 1,3-dimethyl ether] results in decreased expression of and affects the localization of EPPK1 protein (PMID 38598786)
